Pathway figure: Cartoon representing the osteolytic and osteosclerotic vicious cycles
Paper: Bone Metastasis Pain, from the Bench to the Bedside. Federica Aielli, et al. Int J Mol Sci. 2019 Jan;20(2):280. PMC6359191, F1
Text mining of the figure suggests these Homo sapiens genes: IGF1, WNT1, EGF, IL6, WNT3A, IL11, SOST

Caption: Cartoon representing the osteolytic and osteosclerotic vicious cycles. Osteolytic cycle: osteolysis-generating cancer cells (e.g., breast) migrate to the bone marrow and start secreting osteoclast-stimulating factors such as epithelial growth factor (EGF), osteoclast stimulating factor (OSF), tumour necrosis factors (TNFs) and Activin A. In parallel, cancer cells also secrete osteoclast-differentiating factors, such as receptor activator of nuclear factor kB ligand (RANKL), macrophage-colony stimulating factor (M-CSF) and Interleukin (IL)-1, 6 and 11, which promote differentiation of pre-osteoclasts into osteoclasts. The bone matrix is rich in growth factors (GFs), transforming growth factor (TGF)-β, insulin-like growth factor (IGF)-1, bone morphogenic proteins (BMPs) and platelet-derived growth factor (PDGF). These factors get released when osteoclasts resorb bone, and they promote tumour growth, which closes the osteolytic vicious cycle. Osteocytes also take a crucial part in the process, secreting sclerostin (SOST) in response to osteolytic cancers (especially multiple myeloma), which inhibits osteoblast activity and the Wnt- β-catenin pathway Osteosclerotic cycle: osteosclerosis-generating cancer cells (e.g., prostate) migrate to the bone marrow and start secreting osteoblast-stimulating factors such as TNF-α, IGF-1, Wingless-type MMTV integration site (WNT)1, WNT3A, Endothelin (ET)-1, BMPs, parathyroid hormone-related peptide (PTHrP) and adrenomedullin. This stimulates osteoblast differentiation and activity. On one hand this leads to osteoblast-mediated osteoclastogenesis by increasing osteoblastic expression of RANKL and M-CSF, which causes the release of growth factors as discussed for the osteolytic cycle. On the other hand, osteoblasts themselves release a plethora of factors including GFs, TGF-β, IGF-1, IL-6 and chemokines (CCNs), which stimulate tumour growth, closing the osteosclerotic (which most of the times has an osteolytic component as well) vicious cycle.
